Schematic diagram illustrating the mechanism by which PHMG-p induced the degradation of TJ proteins and impairment of F-actin structural integrity by stimulating the proteolytic activity of calpain-1 via the P2RX7/Ca2+ signaling pathway
Polyhexamethylene Guanidine Phosphate Damages Tight Junctions and the F-Actin Architecture by Activating Calpain-1 via the P2RX7/Ca2+ Signaling Pathway. Sun Woo Jin, et al. Cells. 2020 Jan;9(1):59. PMC7016582, F5

Text mining of the figure suggests these Homo sapiens genes: ACTA1, ACTA2, ACTB, ACTC1, ACTG1, ACTG2, P2RX7, ADCY10, MAGEC3, HCAR2, CLDN7, CDH1, FZR1
